GCLC
Organism: Homo sapiens
Identifier: P48506
Protein name: Glutamate--cysteine ligase catalytic subunit

Regulation collected from pathway and interaction resources:
NFE2L2 (Nuclear factor erythroid 2-related factor 2) activates GCLC [ACSN, SPIKE, Wang; PMID 11909699, 9601066]
PSIP1 (PC4 and SFRS1-interacting protein) activates GCLC [SPIKE; PMID 16403949]
Signalling regulators without a cited paper, each activates GCLC: CREB1, FOS, FXYD2, JUN [Wang]
NFE2L2 (Nuclear factor erythroid 2-related factor 2) activates (majority of sources) or inhibits GCLC [DoRothEA-A, ExTRI, GEREDB, GOA, NTNU.Curated, PAZAR, ReMap, SIGNOR, TFactS, TRRUST, DoRothEA confidence A; PMID 10741850, 11118612, 11909699, 14500406, 14978030, 14985508, 15629866, 15988009, 16054171, 16426233, 17109620, 17173895, 18458092, 18721845, 18845239, 18926903, 19133322, 19282378, 19540342, 22212472, 22459801, 23633659, 24024136, 9601066]
FOSB+JUN complex induces transcription of GCLC [DoRothEA-A, ExTRI, GEREDB, HTRI, NTNU.Curated, TRRUST; PMID 10218647, 10350652, 10399958, 10751553, 11007940, 11233143, 11439094, 11912197, 12093805, 12520165, 15854410, 15988009, 16054171, 7671249, 9374527, 9535746, 9610371, 9613591, 9613613, 9988757]
FOSB+JUNB complex induces transcription of GCLC [DoRothEA-A, ExTRI, GEREDB, HTRI, NTNU.Curated, TRRUST; PMID 10218647, 10350652, 10399958, 10751553, 11007940, 11233143, 11439094, 11912197, 12093805, 12520165, 15854410, 15988009, 16054171, 7671249, 9374527, 9535746, 9610371, 9613591, 9613613, 9988757]
FOSB+JUND complex induces transcription of GCLC [DoRothEA-A, ExTRI, GEREDB, HTRI, NTNU.Curated, TRRUST; PMID 10218647, 10350652, 10399958, 10751553, 11007940, 11233143, 11439094, 11912197, 12093805, 12520165, 15854410, 15988009, 16054171, 7671249, 9374527, 9535746, 9610371, 9613591, 9613613, 9988757]
FOSL1+JUN complex induces transcription of GCLC [DoRothEA-A, ExTRI, GEREDB, HTRI, NTNU.Curated, TRRUST; PMID 10218647, 10350652, 10399958, 10751553, 11007940, 11233143, 11439094, 11912197, 12093805, 12520165, 15854410, 15988009, 16054171, 7671249, 9374527, 9535746, 9610371, 9613591, 9613613, 9988757]
FOSL1+JUNB complex induces transcription of GCLC [DoRothEA-A, ExTRI, GEREDB, HTRI, NTNU.Curated, TRRUST; PMID 10218647, 10350652, 10399958, 10751553, 11007940, 11233143, 11439094, 11912197, 12093805, 12520165, 15854410, 15988009, 16054171, 7671249, 9374527, 9535746, 9610371, 9613591, 9613613, 9988757]
FOSL1+JUND complex induces transcription of GCLC [DoRothEA-A, ExTRI, GEREDB, HTRI, NTNU.Curated, TRRUST; PMID 10218647, 10350652, 10399958, 10751553, 11007940, 11233143, 11439094, 11912197, 12093805, 12520165, 15854410, 15988009, 16054171, 7671249, 9374527, 9535746, 9610371, 9613591, 9613613, 9988757]
FOSL2+JUN complex induces transcription of GCLC [DoRothEA-A, ExTRI, GEREDB, HTRI, NTNU.Curated, TRRUST; PMID 10218647, 10350652, 10399958, 10751553, 11007940, 11233143, 11439094, 11912197, 12093805, 12520165, 15854410, 15988009, 16054171, 7671249, 9374527, 9535746, 9610371, 9613591, 9613613, 9988757]
FOSL2+JUNB complex induces transcription of GCLC [DoRothEA-A, ExTRI, GEREDB, HTRI, NTNU.Curated, TRRUST; PMID 10218647, 10350652, 10399958, 10751553, 11007940, 11233143, 11439094, 11912197, 12093805, 12520165, 15854410, 15988009, 16054171, 7671249, 9374527, 9535746, 9610371, 9613591, 9613613, 9988757]
FOSL2+JUND complex induces transcription of GCLC [DoRothEA-A, ExTRI, GEREDB, HTRI, NTNU.Curated, TRRUST; PMID 10218647, 10350652, 10399958, 10751553, 11007940, 11233143, 11439094, 11912197, 12093805, 12520165, 15854410, 15988009, 16054171, 7671249, 9374527, 9535746, 9610371, 9613591, 9613613, 9988757]
FOS+JUN complex induces transcription of GCLC [DoRothEA-A, ExTRI, GEREDB, HTRI, NTNU.Curated, TRRUST; PMID 10218647, 10350652, 10399958, 10751553, 11007940, 11233143, 11439094, 11912197, 12093805, 12520165, 15854410, 15988009, 16054171, 7671249, 9374527, 9535746, 9610371, 9613591, 9613613, 9988757]
FOS+JUNB complex induces transcription of GCLC [DoRothEA-A, ExTRI, GEREDB, HTRI, NTNU.Curated, TRRUST; PMID 10218647, 10350652, 10399958, 10751553, 11007940, 11233143, 11439094, 11912197, 12093805, 12520165, 15854410, 15988009, 16054171, 7671249, 9374527, 9535746, 9610371, 9613591, 9613613, 9988757]
FOS+JUND complex induces transcription of GCLC [DoRothEA-A, ExTRI, GEREDB, HTRI, NTNU.Curated, TRRUST; PMID 10218647, 10350652, 10399958, 10751553, 11007940, 11233143, 11439094, 11912197, 12093805, 12520165, 15854410, 15988009, 16054171, 7671249, 9374527, 9535746, 9610371, 9613591, 9613613, 9988757]
JUN complex induces transcription of GCLC [DoRothEA-A, ExTRI, GEREDB, HTRI, NTNU.Curated, TRRUST; PMID 10218647, 10350652, 10399958, 10751553, 11007940, 11233143, 11439094, 11912197, 12093805, 12520165, 15854410, 15988009, 16054171, 7671249, 9374527, 9535746, 9610371, 9613591, 9613613, 9988757]
JUNB complex induces transcription of GCLC [DoRothEA-A, ExTRI, GEREDB, HTRI, NTNU.Curated, TRRUST; PMID 10218647, 10350652, 10399958, 10751553, 11007940, 11233143, 11439094, 11912197, 12093805, 12520165, 15854410, 15988009, 16054171, 7671249, 9374527, 9535746, 9610371, 9613591, 9613613, 9988757]
JUNB+JUND complex induces transcription of GCLC [DoRothEA-A, ExTRI, GEREDB, HTRI, NTNU.Curated, TRRUST; PMID 10218647, 10350652, 10399958, 10751553, 11007940, 11233143, 11439094, 11912197, 12093805, 12520165, 15854410, 15988009, 16054171, 7671249, 9374527, 9535746, 9610371, 9613591, 9613613, 9988757]
JUND complex induces transcription of GCLC [DoRothEA-A, ExTRI, GEREDB, HTRI, NTNU.Curated, TRRUST; PMID 10218647, 10350652, 10399958, 10751553, 11007940, 11233143, 11439094, 11912197, 12093805, 12520165, 15854410, 15988009, 16054171, 7671249, 9374527, 9535746, 9610371, 9613591, 9613613, 9988757]
JUN+JUNB complex induces transcription of GCLC [DoRothEA-A, ExTRI, GEREDB, HTRI, NTNU.Curated, TRRUST; PMID 10218647, 10350652, 10399958, 10751553, 11007940, 11233143, 11439094, 11912197, 12093805, 12520165, 15854410, 15988009, 16054171, 7671249, 9374527, 9535746, 9610371, 9613591, 9613613, 9988757]
JUN+JUND complex induces transcription of GCLC [DoRothEA-A, ExTRI, GEREDB, HTRI, NTNU.Curated, TRRUST; PMID 10218647, 10350652, 10399958, 10751553, 11007940, 11233143, 11439094, 11912197, 12093805, 12520165, 15854410, 15988009, 16054171, 7671249, 9374527, 9535746, 9610371, 9613591, 9613613, 9988757]
JUN (Transcription factor Jun) induces transcription of GCLC [DoRothEA-A, ExTRI, GEREDB, HTRI, HTRIdb, NTNU.Curated, TRRUST, DoRothEA confidence A; PMID 10218647, 10350652, 10751553, 11007940, 11233143, 11912197, 16054171, 9610371, 9613591]
NFKB1 complex induces transcription of GCLC [ExTRI, TRRUST; PMID 11233143, 11439094, 15854410, 15878398, 16011481, 18214346, 9374527, 9535746, 9626582]
NFKB1+NFKB2 complex induces transcription of GCLC [ExTRI, TRRUST; PMID 11233143, 11439094, 15854410, 15878398, 16011481, 18214346, 9374527, 9535746, 9626582]
NFKB1+REL complex induces transcription of GCLC [ExTRI, TRRUST; PMID 11233143, 11439094, 15854410, 15878398, 16011481, 18214346, 9374527, 9535746, 9626582]
NFKB1+RELA complex induces transcription of GCLC [ExTRI, TRRUST; PMID 11233143, 11439094, 15854410, 15878398, 16011481, 18214346, 9374527, 9535746, 9626582]
NFKB1+RELB complex induces transcription of GCLC [ExTRI, TRRUST; PMID 11233143, 11439094, 15854410, 15878398, 16011481, 18214346, 9374527, 9535746, 9626582]
NFKB2 complex induces transcription of GCLC [ExTRI, TRRUST; PMID 11233143, 11439094, 15854410, 15878398, 16011481, 18214346, 9374527, 9535746, 9626582]
NFKB2+REL complex induces transcription of GCLC [ExTRI, TRRUST; PMID 11233143, 11439094, 15854410, 15878398, 16011481, 18214346, 9374527, 9535746, 9626582]
NFKB2+RELA complex induces transcription of GCLC [ExTRI, TRRUST; PMID 11233143, 11439094, 15854410, 15878398, 16011481, 18214346, 9374527, 9535746, 9626582]
NFKB2+RELB complex induces transcription of GCLC [ExTRI, TRRUST; PMID 11233143, 11439094, 15854410, 15878398, 16011481, 18214346, 9374527, 9535746, 9626582]
REL complex induces transcription of GCLC [ExTRI, TRRUST; PMID 11233143, 11439094, 15854410, 15878398, 16011481, 18214346, 9374527, 9535746, 9626582]
RELA complex induces transcription of GCLC [ExTRI, TRRUST; PMID 11233143, 11439094, 15854410, 15878398, 16011481, 18214346, 9374527, 9535746, 9626582]
RELA+RELB complex induces transcription of GCLC [ExTRI, TRRUST; PMID 11233143, 11439094, 15854410, 15878398, 16011481, 18214346, 9374527, 9535746, 9626582]
RELB complex induces transcription of GCLC [ExTRI, TRRUST; PMID 11233143, 11439094, 15854410, 15878398, 16011481, 18214346, 9374527, 9535746, 9626582]
REL+RELA complex induces transcription of GCLC [ExTRI, TRRUST; PMID 11233143, 11439094, 15854410, 15878398, 16011481, 18214346, 9374527, 9535746, 9626582]
REL+RELB complex induces transcription of GCLC [ExTRI, TRRUST; PMID 11233143, 11439094, 15854410, 15878398, 16011481, 18214346, 9374527, 9535746, 9626582]
FOSL1 (Fos-related antigen 1) represses transcription of GCLC [DoRothEA-A, ExTRI, GEREDB, HTRI, HTRIdb, TRRUST, DoRothEA confidence A; PMID 11912197, 15988009, 16054171]
SP1 (Transcription factor Sp1) induces transcription of GCLC [ENCODE-proximal, ExTRI, ReMap, TRRUST, DoRothEA confidence A; PMID 15342415, 18245173, 23133636]
EGR1 (Early growth response protein 1) induces transcription of GCLC [ExTRI, NTNU.Curated, PAZAR, ReMap, DoRothEA confidence B; PMID 19798679, 22174042]
MTF1 (Metal regulatory transcription factor 1) induces transcription of GCLC [ExTRI, GEREDB, GOA, SIGNOR, TRRUST, DoRothEA confidence D; PMID 15378601, 9582278]
AR (Androgen receptor) regulates transcription of GCLC [HTRIdb; PMID 20610535]
ATF3 (Cyclic AMP-dependent transcription factor ATF-3) represses transcription of GCLC [ReMap, TFactS, DoRothEA confidence A; PMID 15629866]
FOXP3 (Forkhead box protein P3) regulates transcription of GCLC [HTRIdb; PMID 20554955]
JUND (Transcription factor JunD) induces transcription of GCLC [ENCODE-distal, TRRUST, DoRothEA confidence D; PMID 16054171]
MAF (Transcription factor Maf) induces transcription of GCLC [TRRUST, DoRothEA confidence D; PMID 16054171]
MAFF (Transcription factor MafF) induces transcription of GCLC [GOA, ReMap, DoRothEA confidence D; PMID 12490281]
MYCN (N-myc proto-oncogene protein) induces transcription of GCLC [ExTRI, NTNU.Curated; PMID 20180881]
NFE2 (Transcription factor NF-E2 45 kDa subunit) induces transcription of GCLC [ReMap, TRRUST, DoRothEA confidence B; PMID 16054171]
NFE2L1 (Endoplasmic reticulum membrane sensor NFE2L1) induces transcription of GCLC [ExTRI, GEREDB, NTNU.Curated, ReMap, DoRothEA confidence D; PMID 11342101]
NFKB1 (Nuclear factor NF-kappa-B p105 subunit) induces transcription of GCLC [ENCODE-distal, TRRUST, DoRothEA confidence D; PMID 11233143]
PPARA (Peroxisome proliferator-activated receptor alpha) induces transcription of GCLC [ExTRI, NTNU.Curated; PMID 20420805]
RELA (Transcription factor p65) induces transcription of GCLC [TRRUST, DoRothEA confidence D; PMID 11233143]
Transcription factors without a cited paper, each regulates transcription of GCLC: TFAP2A [ReMap, RegNetwork, TRED, DoRothEA confidence B]
Binding partners, no direction known: GCLM [BioGRID, HINT, IntAct; PMID 9675072, 9841880, 33961781]

Intercellular roles and location: intracellular, transmembrane